MNXR204702: reaction in the MetaNetX namespace

Reaction: butanoyl-CoA (MNXM1104300) + CO2 (MNXM13) + 4 H(+) (MNXM1) = 2-ethylpropanedioyl-CoA (MNXM1554698)
Mass and charge balanced.
Compounds:
- butanoyl-CoA (MNXM1104300; chebi:57371), C25H38N7O17P3S, charge -4, SMILES CCCC(=O)SCCNC(=O)CCNC(=O)[C@H](O)C(C)(C)COP(=O)([O-])OP(=O)([O-])OC[C@H]1O[C@@H](N2C=NC3=C2N=CN=C3N)[C@H](O)[C@@H]1OP(=O)([O-])[O-]
- CO2 (MNXM13; chebi:16526), CO2, charge 0, SMILES O=C=O
- H(+) (MNXM1; mnx:PROTON), H, charge 1, SMILES [H+]
- 2-ethylpropanedioyl-CoA (MNXM1554698; hmdb:HMDB0301613), C26H42N7O19P3S, charge 0, SMILES CCC(C(=O)O)C(=O)SCCNC(=O)CCNC(=O)C(O)C(C)(C)COP(=O)(O)OP(=O)(O)OCC1OC(N2C=NC3=C(N)N=CN=C32)C(O)C1OP(=O)(O)O

The same reaction in each source database:
- VMH ETHMALCOAc: Carbon dioxide + Butanoyl-CoA => h + Ethylmalonyl Coenzyme A
